Leonuridine
KEGG compound C17011

Properties:
  Formula: C15H24O9
  Exact mass: 348.142
  Mol weight: 348.3457

Classification:
  Glycosides > O-glycosides > Iridoid glycosides

Cross-references:
  CAS: 50906-66-6
  PubChem: 96023494
  ChEBI: 80859
  NIKKAJI: J10.265B
